TAS2R13 (taste receptor, type 2, member 13)
Signalling relations curated in SPIKE. Organism: Homo sapiens.

Member of: TASTE2 (family)